Reaction: Glycerophosphoglycoglycerolipid <=> Lipoteichoic acid
KEGG reaction R10863

## Equation
Glycerophosphoglycoglycerolipid <=> Lipoteichoic acid

## Compounds
- Glycerophosphoglycoglycerolipid (C06041, C20H33O20PR2)
- Lipoteichoic acid (C20898, C17H26O15R2(C3H7O5P)n)

## Pathways
- Glycerolipid metabolism (map00561)
- Metabolic pathways (map01100)

## Comment
- incomplete reaction
- multi-step reaction
